1-(9Z-octadecenoyl)-2-hexadecanoyl-sn-glycero-3-phosphocholine (cpd40495) in ModelSEED biochemistry

formula C42H82NO8P, charge 0; SMILES CCCCCCCC/C=C\CCCCCCCC(=O)OC[C@H](COP(=O)([O-])OCC[N+](C)(C)C)OC(=O)CCCCCCCCCCCCCCC; InChIKey RRVPPYNAZJRZFR-VYOBOKEXSA-N

Synonyms: (2R)-3-[(9Z)-octadec-9-enoyloxy]-2-(palmitoyloxy)propyl 2-(trimethylazaniumyl)ethyl phosphate; 1-(Z)-octadec-9-enoyl-2-hexadecanoyl-sn-glycero-3-phosphocholine; 1-C18:1(omega-9)-2-C16:0-phosphatidylcholine; L-alpha-1-oleoyl-2-palmitoyl phosphatidylcholine; PC(18:1(9Z)/16:0); PC(18:1/16:0); PC(18:1omega9/16:0); phosphatidylcholine(18:1/16:0)

ChEBI 74667

Formed in:
- Palmitoyl-CoA + 1-Oleoylglycerophosphocholine <=> CoA + 1-(9Z-octadecenoyl)-2-hexadecanoyl-sn-glycero-3-phosphocholine (rxn50642)
Consumed in:
- N-(acetyl)-sphing-4-enine + 1-(9Z-octadecenoyl)-2-hexadecanoyl-sn-glycero-3-phosphocholine <=> 1-Oleoylglycerophosphocholine + 1-hexadecanoyl-N-(acetyl)-sphing-4-enine (rxn50871)
- N-(acetyl)-sphing-4-enine + 1-(9Z-octadecenoyl)-2-hexadecanoyl-sn-glycero-3-phosphocholine <=> 1-(9Z-octadecenoyl)-N-(acetyl)-sphing-4-enine + 2-hexadecanoyl-sn-glycero-3-phosphocholine (rxn50872)
- H2O + 1-(9Z-octadecenoyl)-2-hexadecanoyl-sn-glycero-3-phosphocholine => H+ + Oleate + 2-hexadecanoyl-sn-glycero-3-phosphocholine (rxn50877)
- H2O + 1-(9Z-octadecenoyl)-2-hexadecanoyl-sn-glycero-3-phosphocholine => H+ + Palmitate + 1-Oleoylglycerophosphocholine (rxn50892)
- 1,2-diheptadecanoyl-sn-glycero-3-phosphoethanolamine + 1-(9Z-octadecenoyl)-2-hexadecanoyl-sn-glycero-3-phosphocholine <=> H+ + 1-Oleoylglycerophosphocholine + 1,2-diheptadecanoyl-sn-glycero-3-phospho-N-hexadecanoyl-ethanolamine (rxn53519)
- 1,2-diheptadecanoyl-sn-glycero-3-phosphoethanolamine + 1-(9Z-octadecenoyl)-2-hexadecanoyl-sn-glycero-3-phosphocholine <=> H+ + 1,2-diheptadecanoyl-sn-glycero-3-phospho-N-(9Z-octadecenoyl)-ethanolamine + 2-hexadecanoyl-sn-glycero-3-phosphocholine (rxn53520)